Predicted human protein complexes, hu.MAP 2.0, confidence level 2 of 5 (1 is the highest)

Complex 05830: CAMK1D, CAMK1
Complex 05840: SLC25A5, SLC25A3, UQCRC2
Complex 05861: MSL1, MSL3
Complex 05863: XRCC6, APLF, WRN
Complex 05867: MEF2B, MEF2C, MEF2A
Complex 05872: HEATR5B, AP1S2, AP1AR, AFTPH, SYNRG
Complex 05877: CCDC86, NSA2
Complex 05886: TPSB2
Complex 05888: ITFG2, KPTN
Complex 05890: PLEKHO2, CAPZA1, CAPZB
Complex 05895: SEPHS1, GFUS
Complex 05900: MYD88, SPOP
Complex 05906: XPNPEP1, SPIN2B, CGGBP1, SPIN1, SPIN4
Complex 05916: ARL6IP1, ATP1B3, RTN4
Complex 05917: SRPRA, SRPRB
Complex 05922: MCMBP, MCM7, MCM3, MCM4, MCM2, MCM5, MCM6
Complex 05927: TCERG1L, TCERG1
Complex 05928: CLNS1A, WDR77, PRMT5
Complex 05929: RASSF1, MAP1S
Complex 05930: SNTG2, UTRN
Complex 05934: NUDT5, PYCR2, PYCR1
Complex 05936: AP3B2, AP3M2, AP3M1, AP3B1, AP3S1, AP3D1
Complex 05939: PHGDH, EPN2, EPN3, EPN1
Complex 05942: CSNK1G3, CSNK1G2, CSNK1G1
Complex 05947: NAE1, UBA3
Complex 05956: YWHAE, HDGF
Complex 05968: MTHFD1L, IDH1
Complex 05975: MAB21L1, MAB21L2, MEIS1, MEIS2
Complex 05981: TOX2, TOX
Complex 05988: BAIAP2L1, BAIAP2, NHSL3
Complex 05991: MYBBP1A, GNL3
Complex 05992: DROSHA, DGCR8
Complex 05996: CTNNBL1, BCAS2, CDC5L, YJU2
Complex 06000: RBM24, RBM38
Complex 06003: IL36A, RNF20
Complex 06007: MAPK9, WDR62, MAPK8
Complex 06008: RAB11FIP3, RAB11FIP4
Complex 06016: STK38L, MOB1A
Complex 06024: MED12L, MED13L, MED16, MED12, MED11, MED22, MED29, MED21, MED10, MED19, MED14, MED26, MED17, MED20, MED13, MED30, MED15, MED27, MED1, MED4, CCNC, MED6, MED8
Complex 06029: SUV39H2, AP4M1, AP4E1